archaetidylglycerol (cpd23147) in ModelSEED biochemistry

formula C46H78O8P, charge -1, mass 790.0; SMILES CC(C)=CCC/C(C)=C/CC/C(C)=C/CC/C(C)=C/COC[C@@H](COP(=O)([O-])OC[C@H](O)CO)OC/C=C(\C)CC/C=C(\C)CC/C=C(\C)CCC=C(C)C; InChIKey ZSMWFDRAGKCJFJ-FJPWGQKQSA-M

Synonyms: 2,3-bis-O-geranylgeranyl-sn-glycero-1-phospho-3'-sn-glycerol; DGGGP-Gro; bisgeranylgeranylglyceryl phosphoglycerol; unsaturated archaetidylglycerol

MetaCyc CPD-11920

Formed in:
- 16 Oxidized-ferredoxins + 2,3-di-O-phytanyl-sn-glycerol-1-phospho-3'-sn-glycerol <=> 16 H+ + archaetidylglycerol + 16 Reduced-ferredoxins (rxn43964)
- H2O + archaetidylglycerol phosphate => Phosphate + archaetidylglycerol (rxn45825)